Differentiation and commitment of IL-17-producing T helper (TH)17 cells in the midpoint of other coacting cells in favor of and against the harboring individual
The Role of T Helper (TH)17 Cells as a Double-Edged Sword in the Interplay of Infection and Autoimmunity with a Focus on Xenobiotic-Induced Immunomodulation. Nasr Y. A. Hemdan, et al. Clin Dev Immunol. 2013;2013:374769. PMC3787652, F2

Differentiation and commitment of IL-17-producing T helper (TH)17 cells in the midpoint of other coacting cells in favor of and against the harboring individual. Upon antigen recognition, presentation and cosignaling, naïve (TH0) cells differentiate in the presence of distinct cytokine milieu into effecter (TH1, TH2, TH9, TH17, TH22, and TFH) and T regulatory (TReg) cells. Signaling cytokine and other molecules activate lineage-unique transcription factors that ultimately mediate cell differentiation and maturation. Whereas activation of STAT1 induces T-bet expression, STAT6 signaling upregulates GATA3 expression; both cell lineages reciprocally regulate each other and regulate the generation of TH17 cells through their hallmark effecter cytokines, IFN-γ and IL-4, respectively, though IFN-γ is produced by TH17 cells in some disease settings and in response to certain infections. Differentiation of TH17 necessitates costimulatory signals of CD28 and ICOS (the last is not mandatory) and the absence of TH1 and TH2 cytokines (IL-12/IFN- and IL-4) and their master transcription factors; a task taken over by TGF-β is to constrain TH1 and TH2 during TH17 differentiation program. TH17 and TReg are likely descendants of the same ancestor cell lineage, which differentiates in presence of low levels of TGF-β and IL-6/IL-21 or other proinflammatory cytokines (IL-1, TNF-α, and IL-18) into TH17 cells; TGF-β signals through Smad2 protein pathway and is indispensable for induction of expression RORγt. High levels of TGF-β alone induce Foxp3 expression and hence TReg cell differentiation. Following their final commitment and upregulation of IL-23R, TH17 cells require IL-23 signaling that is crucial for their survival and effecter functions including production of IL-22, as well as, cell plasticity including later production of IFN-γ. TH22 may differentiate from TH0 cells or through a local commitment of TH17 cells homed in the epidermis. Contributions of TH17 cells entail activations of aryl hydrocarbon receptor (AhR) signaling and production of IL-22 upon exposure to xenobiotic substances. IL-17 and IL-17F increase production of IL-6, IL-8, prostaglandin E2 (PGE2), monocyte chemotactic protein-(MCP-) 1, and the granulocyte colony-stimulating factor (G-CSF) by various cells including macrophages, fibroblasts, keratinocytes, and epithelial and endothelial cells and ultimately promote inflammatory diseases, AD, and/or cancer. These cytokines together with IL-21 and IL-22 are also implicated in mediating protective as well as pathogenic processes in various disease settings.

Automatic matches of the figure's words to Homo sapiens gene names (unchecked): STAT1, STAT3, AHR, CD4, IL23R, ICOS, CCR4, CCR6, RORA, IL17RA, CXCR5, IRF4, TF, GATA3, STAT6, STAT4, FOXP3
